SYN2
Type: protein
Organism: Homo sapiens
Identifier: Q92777
Protein name: Synapsin-2

Targets:
- SYN2 down-regulates Synaptic_vesicle_exocytosis (phenotype) (indirect). PMID 33809712
- SYN2 up-regulates the activity of ACTB by binding. PMID 15265865
- SYN2 up-regulates the activity of Actin_cytoskeleton_reorganization (phenotype) by binding. PMID 15265865